MNXR131592: acetyl-CoA C-acyltransferase

Reaction: acetoacetyl-CoA (MNXM1103802) + acetyl-CoA (MNXM1104266) = 3-oxohexanoyl-CoA (MNXM1104699) + CoA (MNXM727276)
Not balanced or not checked.
Compounds:
- acetoacetyl-CoA (MNXM1103802; chebi:57286), C25H36N7O18P3S, charge -4, SMILES CC(=O)CC(=O)SCCNC(=O)CCNC(=O)[C@H](O)C(C)(C)COP(=O)([O-])OP(=O)([O-])OC[C@H]1O[C@@H](N2C=NC3=C2N=CN=C3N)[C@H](O)[C@@H]1OP(=O)([O-])[O-]
- acetyl-CoA (MNXM1104266; chebi:57288), C23H34N7O17P3S, charge -4, SMILES CC(=O)SCCNC(=O)CCNC(=O)[C@H](O)C(C)(C)COP(=O)([O-])OP(=O)([O-])OC[C@H]1O[C@@H](N2C=NC3=C2N=CN=C3N)[C@H](O)[C@@H]1OP(=O)([O-])[O-]
- 3-oxohexanoyl-CoA (MNXM1104699; chebi:62418), C27H40N7O18P3S, charge -4, SMILES CCCC(=O)CC(=O)SCCNC(=O)CCNC(=O)[C@H](O)C(C)(C)COP(=O)([O-])OP(=O)([O-])OC[C@H]1O[C@@H](N2C=NC3=C2N=CN=C3N)[C@H](O)[C@@H]1OP(=O)([O-])[O-]
- CoA (MNXM727276; chebi:57287), C21H32N7O16P3S, charge -4, SMILES CC(C)(COP(=O)([O-])OP(=O)([O-])OC[C@H]1O[C@@H](N2C=NC3=C2N=CN=C3N)[C@H](O)[C@@H]1OP(=O)([O-])[O-])[C@@H](O)C(=O)NCCC(=O)NCCS
EC numbers: 2.3.1.16 (acetyl-CoA C-acyltransferase)

The same reaction in each source database:
- SABIO-RK 12914: Coenzyme A + 3-Oxohexanoyl-CoA = Acetyl-CoA + 3-Ketobutanoyl-CoA
